A drug

## Properties
  Formula: C23H29NO3
  Exact mass: 367.2147
  Mol weight: 367.48

## Efficacy
  Anesthetic, Analgesic (narcotic)

## Class
  Neuropsychiatric agent
  DG02030  Anesthetics
  DG02027  General anesthetics
  DG02026  Opioid anesthetics
  Analgesic
  DG01984  Opioid analgesics

This drug is Phenoperidine (INN).
KEGG drug D02611

## Classification
  Anatomical Therapeutic Chemical (ATC) classification > N NERVOUS SYSTEM > N01 ANESTHETICS > N01A ANESTHETICS, GENERAL > N01AH Opioid anesthetics > N01AH04 Phenoperidine
  Drug groups > Neuropsychiatric agent > DG02030  Anesthetics > DG02027  General anesthetics > DG02026  Opioid anesthetics
  Drug groups > Analgesic > DG01984  Opioid analgesics
  Narcotics and psychotropics in Japan [br08308.html] > Narcotics by Control Act Article 2 Table 1 (76 substances)

## Comment
  Phenylpiperidine derivative
  ATC code: N01AH04

## Cross-references
  CAS: 562-26-5
  PubChem: 17396781
  LigandBox: D02611
  J-GLOBAL: J6.500E
